# frlABCDR

Organism: Escherichia coli K-12 MG1655
Source: RegulonDB 14.5
Location: 3499910-3504783, forward strand
Promoter sequences: the transcription start is the capital letter

Genes in order:
1. frlA (b3370): fructoselysine/psicoselysine transporter
2. frlB (b3371): fructoselysine 6-phosphate deglycase
3. frlC (b4474): fructoselysine 3-epimerase
4. frlD (b3374): fructoselysine 6-kinase
5. frlR (b3375): DNA-binding transcriptional regulator FrlR

Transcription units:
- frlR, from promoter frlRp1 (sigma70), start -9 from frlR, sequence aacgtgctgttacttgccggaaaacgaccctataatccgagtaattcattctttatttcaGggtcgattatgtcagctacg. Weak evidence, PMID 30536863.
- frlR, from promoter frlRp2 (sigma70), start -19 from frlR, sequence tcttcacgccaacgtgctgttacttgccggaaaacgaccctataatccgagtaattcattCtttatttcagggtcgattat. Weak evidence, PMID 30536863.
- frlA, frlB, frlC, frlD, frlR, from promoter frlAp1 (sigma70), start -75 from frlA, sequence tgtgcgaaattttgtgatcttcctccacattacataacatcatatgttgttatattcatcAtgcattgtcatgttaccttt; activated by CRP-cyclic-AMP; repressed by FlrR. Weak evidence, PMID 12147680, 16153181.
